Reaction: CPD-5170 + a dolichyl beta-D-glucosyl phosphate = C80 dolichol phosphate + Oligosaccharide-PP-Dol
Not balanced or not checked.
Compounds:
- CPD-5170 (MNXM1370988; seedM:cpd24563), C162H268N2O72P2, charge -2, SMILES CC(=O)N[C@@H]1[C@H](O[C@@H]2[C@H](O)[C@@H](NC(C)=O)[C@@H](OP(=O)([O-])OP(=O)([O-])OCCC(C)CC/C=C(/C)CC/C=C(/C)CC/C=C(/C)CC/C=C(/C)CC/C=C(/C)CC/C=C(/C)CC/C=C(/C)CC/C=C(/C)CC/C=C(/C)CC/C=C(/C)CC/C=C(/C)CC/C=C(/C)CC/C=C(\C)CC/C=C(\C)CCC=C(C)C)O[C@@H]2CO)O[C@H](CO)[C@@H](O[C@@H]2O[C@H](CO[C@H]3O[C@H](CO[C@H]4O[C@H](CO)[C@@H](O)[C@H](O)[C@@H]4O[C@H]4O[C@H](CO)[C@@H](O)[C@H](O)[C@@H]4O)[C@@H](O)[C@H](O[C@H]4O[C@H](CO)[C@@H](O)[C@H](O)[C@@H]4O[C@H]4O[C@H](CO)[C@@H](O)[C@H](O)[C@@H]4O)[C@@H]3O)[C@@H](O)[C@H](O[C@H]3O[C@H](CO)[C@@H](O)[C@H](O)[C@@H]3O[C@H]3O[C@H](CO)[C@@H](O)[C@@H](O)[C@@H]3O[C@H]3O[C@H](CO)[C@@H](O)[C@H](O[C@H]4O[C@H](CO)[C@@H](O)[C@H](O[C@@H]5O[C@H](CO)[C@@H](O)[C@H](O)[C@@H]5O)[C@H]4O)[C@@H]3O)[C@@H]2O)[C@@H]1O
- a dolichyl beta-D-glucosyl phosphate (MNXM728545; metacycM:CPD-166), C86H142O9P, charge -1, SMILES CC(C)=CCC/C(C)=C/CC/C(C)=C/CC/C(C)=C\CC/C(C)=C\CC/C(C)=C\CC/C(C)=C\CC/C(C)=C\CC/C(C)=C\CC/C(C)=C\CC/C(C)=C\CC/C(C)=C\CC/C(C)=C\CC/C(C)=C\CC/C(C)=C\CCC(C)CCOP(=O)([O-])O[C@@H]1O[C@H](CO)[C@@H](O)[C@H](O)[C@H]1O
- C80 dolichol phosphate (MNXM731232; metacycM:CPD-17833), C80H131O4P, charge -2, SMILES CC(C)=CCC/C(C)=C/CC/C(C)=C/CC/C(C)=C\CC/C(C)=C\CC/C(C)=C\CC/C(C)=C\CC/C(C)=C\CC/C(C)=C\CC/C(C)=C\CC/C(C)=C\CC/C(C)=C\CC/C(C)=C\CC/C(C)=C\CC/C(C)=C\CCC(C)CCOP(=O)([O-])[O-]
- Oligosaccharide-PP-Dol (MNXM738535; seedM:cpd12494)

The same reaction in each source database:
- ModelSEED: CPD-166 + CPD-5170 = Oligosaccharide-PP-Dol + DOLICHOLP

Names: RXN-5472; reac_826

Source identifiers: ModelSEED rxn30857
MetaNetX MNXR179469
